N(7)-methylguanine-tRNA biosynthesis in Drosophila mojavensis (Fruit fly)

Class: tRNA modification

Member: tRNA (guanine-N(7)-)-methyltransferase, gene GI21651, UniProt B4L529, EC 2.1.1.33
  guanosine(46) in tRNA + S-adenosyl-L-methionine = N(7)-methylguanosine(46) in tRNA + S-adenosyl-L-homocysteine [RHEA:42708]
  Location: Nucleus
  Function: Catalyzes the formation of N(7)-methylguanine at position 46 (m7G46) in tRNA.
  Evidence for the pathway: by sequence model
Member: tRNA (guanine-N(7)-)-methyltransferase non-catalytic subunit wuho, gene wuho, UniProt B4L6T9
  Location: Nucleus. Cytoplasm
  Function: Required for the Mettl1-dependent formation of N(7)-methylguanine at position 46 (m7G46) in tRNA (By similarity). In the Mettl1-wuho methyltransferase complex, it is required to stabilize and induce conformational changes of the catalytic subunit (By similarity). Required for binding of nanos mRNA and repression of translation by the mei-P26-bgcn-bam-sxl complex. May cooperate with mei-P26 and nanos to derepress the BMP signaling pathway. May cooperate with mei-P26 to suppress expression of a subset of microRNAs. May cooperate with mei-P26 to regulate bam expression levels in germline cells during gametogenesis. Required to promote mitosis to meiosis transition during gametogenesis. May regulate germline cell division in part by regulating ribosome biogenesis (By similarity).
  Evidence for the pathway: by sequence model
